austinol biosynthetic gene cluster (FunBGCs FBGC00003)

Organism: Aspergillus nidulans FGSC A4
Core enzymes: TC (Pyr4), PT (UbiA)

Genes, in cluster order
- ausE (AN9246.2; EAA66313.1): 2OG-Fe(II)-dependent dioxygenase AusE
- ausF (AN9247.2; EAA66314.1): isomerase AusF
- ausG (AN9248.2; EAA66315.1): cytochrome P450 monooxygenase AusG
- ausH (AN9249.2; EAA66316.1): isomerase AusH
- AN9250.2 (EAA66317.1): acyltransferase AN9250
- AN9251.2 (EAA66318.1): cytochrome P450 monooxygenase AN9251
- AN9252.2 (EAA66319.1): isomerase AN9252
- ausI (AN9253.2; EAA66320.1): cytochrome P450 monooxygenase AusI
- AN9254.2 (EAA66321.1): truncated 2OG-Fe(II)-dependent dioxygenase AN9254
- ausJ (AN9255.2; EAA66322.1): isomerase AusJ
- ausK: aldo-keto reductase AusK
- AN9256.2 (EAA66323.1): hypothetical protein AN9256
- ausL (AN9257.2; EAA66324.1): terpene cyclase AusL
- ausM (AN9258.2; EAA66325.1): FAD-dependent monooxygenase AusM
- ausN (AN9259.2; EAA66326.1): UbiA-like prenyltransferase AusN

References: PMID 22329759, doi:10.1021/ja209809t